NADP (part 1 of 2)
Homo sapiens, Comparative Toxicogenomics Database, MeSH D009249

NADP results in increased activity of protein:
- AKR1B1, AKR1B10 (PMID 23295224)
- DHRS3 (PMID 25451588)

NADP binds to protein binds to fidarestat:
- AKR1B1 (PMID 23295227)

NADP binds to protein mutant form binds to fidarestat:
- AKR1B10 (PMID 23295227)

NADP analog results in decreased activity of protein:
- DHFR (PMID 22954684)

Interactions in context:
- [NADP co-treated with Uridine Diphosphate Glucuronic Acid co-treated with Phosphoadenosine Phosphosulfate] promotes the reaction [[Enzymes and Coenzymes results in increased metabolism of diosbulbin B] inhibits the reaction [ABCB11 protein results in increased transport of Taurodeoxycholic Acid]] (PMID 35101544)
- [NADP co-treated with Uridine Diphosphate Glucuronic Acid co-treated with Phosphoadenosine Phosphosulfate] promotes the reaction [[Enzymes and Coenzymes results in increased metabolism of saikogenin A analog] inhibits the reaction [ABCB11 protein results in increased transport of Taurodeoxycholic Acid]] (PMID 35101544)
- [NADP co-treated with Uridine Diphosphate Glucuronic Acid co-treated with Phosphoadenosine Phosphosulfate] promotes the reaction [[Enzymes and Coenzymes results in increased metabolism of saikogenin A] inhibits the reaction [ABCB11 protein results in increased transport of Taurodeoxycholic Acid]] (PMID 35101544)
- NADP promotes the reaction [[Enzymes and Coenzymes results in increased metabolism of diosbulbin B] inhibits the reaction [ABCB11 protein results in increased transport of Taurodeoxycholic Acid]] (PMID 35101544)
- NADP promotes the reaction [[Enzymes and Coenzymes results in increased metabolism of saikogenin A analog] inhibits the reaction [ABCB11 protein results in increased transport of Taurodeoxycholic Acid]] (PMID 35101544)
- NADP promotes the reaction [[Enzymes and Coenzymes results in increased metabolism of saikogenin A] inhibits the reaction [ABCB11 protein results in increased transport of Taurodeoxycholic Acid]] (PMID 35101544)
- [AKR1A1 protein co-treated with NADP] results in increased oxidation of and affects the activity of benzo(a)pyrene 7,8-dihydrodiol (PMID 21910479)
- [AKR1A1 protein co-treated with NADP] results in increased reduction of and affects the activity of benzo(a)pyrene-7,8-dione (PMID 21910479)
- NADP promotes the reaction [AKR1A1 protein affects the metabolism of and results in increased activity of benzo(a)pyrene 7,8-dihydrodiol] (PMID 15720144)
- [AKR1B1 protein co-treated with NADP] results in increased oxidation of and affects the activity of benzo(a)pyrene 7,8-dihydrodiol (PMID 21910479)
- [AKR1B1 protein co-treated with NADP] results in increased reduction of and affects the activity of 4-hydroxyequilenin-o-quinone (PMID 21910479)
- [AKR1B1 protein co-treated with NADP] results in increased reduction of and affects the activity of benzo(a)pyrene-7,8-dione (PMID 21910479)
- [AKR1B10 protein co-treated with NADP] affects the reduction of Glyceraldehyde (PMID 17329238)
- [AKR1B10 protein co-treated with NADP] results in increased oxidation of and affects the activity of benzo(a)pyrene 7,8-dihydrodiol (PMID 21910479)
- [AKR1B10 protein co-treated with NADP] results in increased reduction of and affects the activity of benzo(a)pyrene-7,8-dione (PMID 21910479)
- AKR1B10 protein results in decreased reduction of NADP (PMID 19013440)
- [AKR1C1 protein co-treated with NADP] results in increased oxidation of and affects the activity of benzo(a)pyrene 7,8-dihydrodiol (PMID 21910479)
- [AKR1C1 protein co-treated with NADP] results in increased reduction of and affects the activity of 4-hydroxyequilenin-o-quinone (PMID 21910479)
- [AKR1C1 protein co-treated with NADP] results in increased reduction of and affects the activity of benzo(a)pyrene-7,8-dione (PMID 21910479)
- NADP promotes the reaction [AKR1C1 protein results in increased reduction of cyclopentanone] (PMID 23261716)
- [AKR1C2 protein co-treated with NADP] results in increased oxidation of and affects the activity of benzo(a)pyrene 7,8-dihydrodiol (PMID 21910479)
- [AKR1C2 protein co-treated with NADP] results in increased reduction of and affects the activity of 4-hydroxyequilenin-o-quinone (PMID 21910479)
- [AKR1C2 protein co-treated with NADP] results in increased reduction of and affects the activity of benzo(a)pyrene-7,8-dione (PMID 21910479)
- [AKR1C2 protein co-treated with NADP] results in increased reduction of cyclopentanone (PMID 23261716)
- NADP inhibits the reaction [AKR1C2 protein results in increased oxidation of Hydroxysteroids] (PMID 14672942)
- NADP promotes the reaction [AKR1C2 protein results in increased reduction of cyclopentanone] (PMID 23261716)
- Ursodeoxycholic Acid inhibits the reaction [[AKR1C2 protein co-treated with NADP] results in increased reduction of cyclopentanone] (PMID 23261716)
- [AKR1C3 protein co-treated with NADP] results in increased oxidation of and affects the activity of benzo(a)pyrene 7,8-dihydrodiol (PMID 21910479)
- [AKR1C3 protein co-treated with NADP] results in increased reduction of and affects the activity of 4-hydroxyequilenin-o-quinone (PMID 21910479)
- [AKR1C3 protein co-treated with NADP] results in increased reduction of and affects the activity of benzo(a)pyrene-7,8-dione (PMID 21910479)
- [AKR1C3 protein co-treated with NADP] results in increased reduction of cyclopentanone (PMID 23261716)
- Medroxyprogesterone Acetate inhibits the reaction [[AKR1C3 protein co-treated with NADP] results in increased reduction of cyclopentanone] (PMID 23261716)
- NADP inhibits the reaction [AKR1C3 protein results in increased oxidation of Hydroxysteroids] (PMID 14672942)
- NADP promotes the reaction [AKR1C3 protein results in increased reduction of cyclopentanone] (PMID 23261716)
- [AKR1C4 protein co-treated with NADP] results in increased oxidation of and affects the activity of benzo(a)pyrene 7,8-dihydrodiol (PMID 21910479)
- [AKR1C4 protein co-treated with NADP] results in increased reduction of and affects the activity of benzo(a)pyrene-7,8-dione (PMID 21910479)
- NADP inhibits the reaction [AKR1C4 protein results in increased oxidation of Hydroxysteroids] (PMID 14672942)
- [AKR1D1 protein co-treated with NADP] results in increased reduction of 7 alpha-hydroxy-4-cholesten-3-one (PMID 25500266)
- [AKR1D1 protein co-treated with NADP] results in increased reduction of Aldosterone (PMID 25500266)
- [AKR1D1 protein co-treated with NADP] results in increased reduction of cholest-4-en-3-one (PMID 25500266)
- [AKR1D1 protein co-treated with NADP] results in increased reduction of Corticosterone (PMID 25500266)
- [AKR1D1 protein co-treated with NADP] results in increased reduction of Cortisone (PMID 25500266)
- [AKR1D1 protein co-treated with NADP] results in increased reduction of Testosterone (PMID 25500266)
- [AKR7A2 protein co-treated with NADP] results in increased reduction of and affects the activity of 4-hydroxyequilenin-o-quinone (PMID 21910479)
- [[AKR7A2 protein co-treated with NADP] results in increased reduction of and affects the activity of 4-hydroxyequilenin-o-quinone] which results in decreased abundance of Oxygen (PMID 21910479)
- [[AKR7A2 protein co-treated with NADP] results in increased reduction of and affects the activity of 4-hydroxyequilenin-o-quinone] which results in increased chemical synthesis of Hydrogen Peroxide (PMID 21910479)
- [[AKR7A2 protein co-treated with NADP] results in increased reduction of and affects the activity of 4-hydroxyequilenin-o-quinone] which results in increased chemical synthesis of Superoxides (PMID 21910479)
- [AKR7A2 protein co-treated with NADP] results in increased reduction of and affects the activity of benzo(a)pyrene-1,6-quinone (PMID 21910479)
- [AKR7A2 protein co-treated with NADP] results in increased reduction of and affects the activity of benzo(a)pyrene-3,6-quinone (PMID 21910479)
- [AKR7A2 protein co-treated with NADP] results in increased reduction of and affects the activity of benzo(a)pyrene-7,8-dione (PMID 21910479)
- [[AKR7A2 protein co-treated with NADP] results in increased reduction of and affects the activity of benzo(a)pyrene-7,8-dione] which results in decreased abundance of Oxygen (PMID 21910479)
- [[AKR7A2 protein co-treated with NADP] results in increased reduction of and affects the activity of benzo(a)pyrene-7,8-dione] which results in increased chemical synthesis of Hydrogen Peroxide (PMID 21910479)
- [[AKR7A2 protein co-treated with NADP] results in increased reduction of and affects the activity of benzo(a)pyrene-7,8-dione] which results in increased chemical synthesis of Superoxides (PMID 21910479)
- [AKR7A2 protein co-treated with NADP] results in increased reduction of and affects the activity of Dihydroxydihydrobenzopyrenes (PMID 21910479)
- [AKR7A3 protein co-treated with NADP] results in increased reduction of and affects the activity of 4-hydroxyequilenin-o-quinone (PMID 21910479)
- [AKR7A3 protein co-treated with NADP] results in increased reduction of and affects the activity of benzo(a)pyrene-7,8-dione (PMID 21910479)
- [ALDH3A1 protein co-treated with NADP] results in increased oxidation of aldophosphamide (PMID 10856427)
- [ALDH3A1 protein co-treated with NADP] results in increased oxidation of benzaldehyde (PMID 10856427)
- [diphenylcresyl phosphate co-treated with NADP] results in decreased activity of BCHE protein (PMID 23085349)
- naringenin inhibits the reaction [[Tritolyl Phosphates co-treated with NADP] results in decreased activity of BCHE protein] (PMID 23085349)
- [tert-butylphenyl diphenyl phosphate co-treated with NADP] results in decreased activity of BCHE protein (PMID 23085349)
- [tri-o-cresyl phosphate co-treated with NADP] results in decreased activity of BCHE protein (PMID 23085349)
- [CBR1 protein co-treated with NADP] results in increased reduction of and affects the activity of 9,10-phenanthrenequinone (PMID 21910479)
- [CBR1 protein co-treated with NADP] results in increased reduction of and affects the activity of Chrysenes (PMID 21910479)
- [CBR1 protein co-treated with NADP] results in increased reduction of and affects the activity of Dihydroxydihydrobenzopyrenes (PMID 21910479)
- [CBR1 protein co-treated with NADP] results in increased reduction of and affects the activity of Naphthalenes (PMID 21910479)
- Curcumin inhibits the reaction [NADP metabolite binds to and results in increased activity of CBR1 protein] (PMID 25541467)
- [Genistein co-treated with NADP] binds to CBR1 protein (PMID 25526675)
- NADP binds to and results in increased activity of CBR1 protein (PMID 25526675)
- NADP metabolite binds to and results in increased activity of CBR1 protein (PMID 25541467)
- [Quercetin co-treated with NADP] binds to CBR1 protein (PMID 25526675)
- [Triclosan co-treated with NADP] binds to CBR1 protein (PMID 25526675)
- [CBR2 protein co-treated with NADP] results in increased reduction of and affects the activity of 9,10-phenanthrenequinone (PMID 21910479)
- [CBR2 protein co-treated with NADP] results in increased reduction of and affects the activity of Chrysenes (PMID 21910479)
- [CBR2 protein co-treated with NADP] results in increased reduction of and affects the activity of Naphthalenes (PMID 21910479)
- NADP binds to and results in increased activity of CBR3 protein (PMID 25526675)
- [Benzo(a)pyrene co-treated with CXCL8 protein] results in decreased abundance of NADP (PMID 28238931)
- [CYB5A protein co-treated with Heme] promotes the reaction [[CYP3A4 protein co-treated with POR protein co-treated with NADP] results in increased chemical synthesis of 12-hydroxyellipticine] (PMID 22390216)
- [CYB5A protein co-treated with Heme] promotes the reaction [[CYP3A4 protein co-treated with POR protein co-treated with NADP] results in increased chemical synthesis of 13-hydroxyellipticine] (PMID 22390216)
- CYB5A protein promotes the reaction [[CYP3A4 protein co-treated with POR protein co-treated with NADP] results in increased chemical synthesis of 13-hydroxyellipticine] (PMID 22390216)
- NADP promotes the reaction [CYP1A1 protein affects the chemical synthesis of 7,8-Dihydro-7,8-dihydroxybenzo(a)pyrene 9,10-oxide] (PMID 15720144)
- [CYP1A2 protein co-treated with NADP co-treated with Glutathione] results in increased glutathionylation of and results in increased activity of 7-methoxy-N-((6-(3-methylisothiazol-5-yl)-(1,2,4)triazolo(4,3-b)pyridazin-3-yl)methyl)-1,5-naphthyridin-4-amine (PMID 20825217)
- Ketoconazole affects the reaction [[NADP co-treated with CYP1A2 protein co-treated with CYP2C8 protein co-treated with CYP2C9 protein co-treated with CYP2C19 protein co-treated with CYP2D6 protein co-treated with CYP3A4 protein co-treated with POR protein] results in increased metabolism of 1-(3-(4-phenoxyphenoxy)-2-oxopropyl)indole-5-carboxylic acid] (PMID 24120545)
- [NADP co-treated with binimetinib] results in decreased activity of CYP1A2 protein (PMID 33728909)
- [NADP co-treated with CYP1A2 protein co-treated with CYP2C8 protein co-treated with CYP2C9 protein co-treated with CYP2C19 protein co-treated with CYP2D6 protein co-treated with CYP3A4 protein co-treated with POR protein] results in increased metabolism of 1-(3-(4-phenoxyphenoxy)-2-oxopropyl)indole-5-carboxylic acid (PMID 24120545)
- NADP promotes the reaction [Cimetidine inhibits the reaction [CYP1A2 protein results in increased metabolism of Tacrine]] (PMID 7946932)
- NADP promotes the reaction [Enoxacin inhibits the reaction [CYP1A2 protein results in increased metabolism of Tacrine]] (PMID 7946932)
- NADP promotes the reaction [Resveratrol results in decreased activity of CYP1A2 protein] (PMID 11714871)
- Quercetin inhibits the reaction [[NADP co-treated with CYP1A2 protein co-treated with CYP2C8 protein co-treated with CYP2C9 protein co-treated with CYP2C19 protein co-treated with CYP2D6 protein co-treated with CYP3A4 protein co-treated with POR protein] results in increased metabolism of 1-(3-(4-phenoxyphenoxy)-2-oxopropyl)indole-5-carboxylic acid] (PMID 24120545)
- Thioctic Acid inhibits the reaction [[NADP co-treated with CYP1A2 protein co-treated with CYP2C8 protein co-treated with CYP2C9 protein co-treated with CYP2C19 protein co-treated with CYP2D6 protein co-treated with CYP3A4 protein co-treated with POR protein] results in increased metabolism of 1-(3-(4-phenoxyphenoxy)-2-oxopropyl)indole-5-carboxylic acid] (PMID 24120545)
- Tranylcypromine affects the reaction [[NADP co-treated with CYP1A2 protein co-treated with CYP2C8 protein co-treated with CYP2C9 protein co-treated with CYP2C19 protein co-treated with CYP2D6 protein co-treated with CYP3A4 protein co-treated with POR protein] results in increased metabolism of 1-(3-(4-phenoxyphenoxy)-2-oxopropyl)indole-5-carboxylic acid] (PMID 24120545)
- alpha-naphthoflavone inhibits the reaction [[CYP1B1 protein co-treated with NADP] results in increased metabolism of 2,4,3',5'-tetramethoxystilbene] (PMID 16120791)
- [CYP1B1 protein co-treated with NADP] results in increased metabolism of 2,2',4,6'-tetramethoxystilbene (PMID 19463925)
- [CYP1B1 protein co-treated with NADP] results in increased metabolism of 2,4,3',5'-tetramethoxystilbene (PMID 16120791)
- NADP promotes the reaction [CYP1B1 protein affects the chemical synthesis of 7,8-Dihydro-7,8-dihydroxybenzo(a)pyrene 9,10-oxide] (PMID 15720144)
- NADP promotes the reaction [CYP1B1 protein affects the metabolism of and results in increased activity of benzo(a)pyrene 7,8-dihydrodiol] (PMID 15720144)
- [NADP co-treated with CYP2A13 protein] results in increased oxidation of 2-ethynylnaphthalene (PMID 27137136)
- [NADP co-treated with CYP2A13 protein] results in increased oxidation of Phenanthrenes analog (PMID 27137136)
- [NADP co-treated with CYP2A13 protein] results in increased oxidation of propargyl ether analog (PMID 27137136)
- [CYP2B6 protein co-treated with cupric chloride co-treated with NADP] results in increased metabolism of 4-(N-methyl-N-nitrosamino)-1-(3-pyridyl)-1-butanone (PMID 32672941)
- [CYP2B6 protein co-treated with cupric chloride co-treated with NADP] results in increased metabolism of N'-nitrosonornicotine (PMID 32672941)
- [Ethinyl Estradiol co-treated with NADP] results in decreased activity of CYP2B6 protein (PMID 11805216, 16485904)
- [isoimperatorin co-treated with NADP] results in decreased activity of CYP2B6 protein (PMID 25500267)
- Mephenytoin inhibits the reaction [[isoimperatorin co-treated with NADP] results in decreased activity of CYP2B6 protein] (PMID 25500267)
- [2,3,5,4'-tetrahydroxystilbene-2-O-beta-D-glucopyranoside co-treated with NADP] results in decreased activity of CYP2C19 protein (PMID 36332690)
- [CYP2C19 protein co-treated with NADP] results in increased metabolism of Oxymetazoline (PMID 21177487)
- CYP2C19 protein results in increased metabolism of [alpha-Linolenic Acid co-treated with NADP] (PMID 16978661)
- CYP2C19 protein results in increased metabolism of [Arachidonic Acid co-treated with NADP] (PMID 16978661)
- CYP2C19 protein results in increased metabolism of [Docosahexaenoic Acids co-treated with NADP] (PMID 16978661)
- CYP2C19 protein results in increased metabolism of [Eicosapentaenoic Acid co-treated with NADP] (PMID 16978661)
- CYP2C19 protein results in increased metabolism of [Linoleic Acid co-treated with NADP] (PMID 16978661)
- Ticlopidine inhibits the reaction [[2,3,5,4'-tetrahydroxystilbene-2-O-beta-D-glucopyranoside co-treated with NADP] results in decreased activity of CYP2C19 protein] (PMID 36332690)
- CYP2C9 protein results in increased metabolism of [alpha-Linolenic Acid co-treated with NADP] (PMID 16978661)
- CYP2C9 protein results in increased metabolism of [Arachidonic Acid co-treated with NADP] (PMID 16978661)
- CYP2C9 protein results in increased metabolism of [Docosahexaenoic Acids co-treated with NADP] (PMID 16978661)
- CYP2C9 protein results in increased metabolism of [Eicosapentaenoic Acid co-treated with NADP] (PMID 16978661)
- CYP2C9 protein results in increased metabolism of [Linoleic Acid co-treated with NADP] (PMID 16978661)
- NADP promotes the reaction [methysticin results in decreased activity of CYP2C9 protein] (PMID 35583123)
- [CYP2D6 protein co-treated with NADP co-treated with Glutathione] results in increased glutathionylation of and results in increased activity of 7-methoxy-N-((6-(3-methylisothiazol-5-yl)-(1,2,4)triazolo(4,3-b)pyridazin-3-yl)methyl)-1,5-naphthyridin-4-amine (PMID 20825217)
- NADP deficiency inhibits the reaction [notopterol results in decreased activity of CYP2D6 protein] (PMID 32198085)
- [acetylhydrazine co-treated with NADP] results in decreased activity of CYP2E1 protein (PMID 39047805)
- [hydrazine co-treated with NADP] results in decreased activity of CYP2E1 protein (PMID 39047805)
- NADP promotes the reaction [Isoniazid results in decreased activity of CYP2E1 protein] (PMID 39047805)
- [vinyl carbamate co-treated with NADP] inhibits the reaction [CYP2E1 protein results in decreased methylation of Dimethylnitrosamine] (PMID 11181492)
- NADP promotes the reaction [azelnidipine results in decreased activity of CYP2J2 protein] (PMID 30965050)
- NADP promotes the reaction [Felodipine results in decreased activity of CYP2J2 protein] (PMID 30965050)
- [2,3,5,4'-tetrahydroxystilbene-2-O-beta-D-glucopyranoside co-treated with NADP] results in decreased activity of CYP3A4 protein (PMID 36332690)
- [CYP3A4 protein co-treated with NADP co-treated with Glutathione] results in increased glutathionylation of and results in increased activity of 7-methoxy-N-((6-(3-methylisothiazol-5-yl)-(1,2,4)triazolo(4,3-b)pyridazin-3-yl)methyl)-1,5-naphthyridin-4-amine (PMID 20825217)
- [CYP3A4 protein co-treated with NADP] results in increased oxidation of ellipticine (PMID 30914192)
- [[CYP3A4 protein co-treated with NADP] results in increased oxidation of ellipticine] which results in increased chemical synthesis of 12-hydroxyellipticine (PMID 30914192)
- [[CYP3A4 protein co-treated with NADP] results in increased oxidation of ellipticine] which results in increased chemical synthesis of 13-hydroxyellipticine (PMID 30914192)
- [[CYP3A4 protein co-treated with NADP] results in increased oxidation of ellipticine] which results in increased chemical synthesis of 9-hydroxyellipticine (PMID 30914192)
- [CYP3A4 protein co-treated with NADP] results in increased oxidation of Testosterone (PMID 30914192)
- [[CYP3A4 protein co-treated with NADP] results in increased oxidation of Testosterone] which results in increased chemical synthesis of 6 beta-hydroxytestosterone (PMID 30914192)
- [[CYP3A4 protein co-treated with Oxygen co-treated with NADP] results in increased reduction of 4-hydroxy-2-nonenal] which results in increased chemical synthesis of 1,4-dihydroxy-2-nonene (PMID 21766881)
- [CYP3A4 protein co-treated with Oxygen co-treated with NADP] results in increased reduction of and results in increased oxidation of 4-hydroxy-2-nonenal (PMID 21766881)
- [CYP3A4 protein co-treated with POR protein co-treated with NADP] results in increased chemical synthesis of 12-hydroxyellipticine (PMID 22390216)
- [CYP3A4 protein co-treated with POR protein co-treated with NADP] results in increased chemical synthesis of 13-hydroxyellipticine (PMID 22390216)
- [CYP3A4 protein co-treated with POR protein co-treated with NADP] results in increased chemical synthesis of 7-hydroxyellipticine (PMID 22390216)
- [CYP3A4 protein co-treated with POR protein co-treated with NADP] results in increased chemical synthesis of 9-hydroxyellipticine (PMID 22390216)
- [CYP3A4 protein co-treated with POR protein co-treated with NADP] results in increased oxidation of ellipticine (PMID 22390216)
- Dextromethorphan inhibits the reaction [[retrorsine co-treated with NADP] results in decreased activity of CYP3A4 protein] (PMID 19818743)
- Ketoconazole inhibits the reaction [[2,3,5,4'-tetrahydroxystilbene-2-O-beta-D-glucopyranoside co-treated with NADP] results in decreased activity of CYP3A4 protein] (PMID 36332690)
- [NADP co-treated with CYP3A4 protein] results in increased activity of imidacloprid analog (PMID 16153789)
- [NADP co-treated with CYP3A4 protein] results in increased activity of Thiamethoxam (PMID 16153789)
- NADP deficiency inhibits the reaction [erdafitinib inhibits the reaction [CYP3A4 protein results in increased hydroxylation of Midazolam]] (PMID 34189909)
- NADP deficiency inhibits the reaction [erdafitinib inhibits the reaction [[CYP3A4 protein results in increased hydroxylation of Midazolam] which results in increased chemical synthesis of 1-hydroxymethylmidazolam]] (PMID 34189909)
- NADP deficiency inhibits the reaction [erdafitinib inhibits the reaction [CYP3A4 protein results in increased hydroxylation of Testosterone]] (PMID 34189909)
- NADP deficiency inhibits the reaction [erdafitinib inhibits the reaction [[CYP3A4 protein results in increased hydroxylation of Testosterone] which results in increased chemical synthesis of 6 beta-hydroxytestosterone]] (PMID 34189909)
- Protons inhibits the reaction [[CYP3A4 protein co-treated with NADP] results in increased oxidation of ellipticine] (PMID 30914192)
- Protons inhibits the reaction [[[CYP3A4 protein co-treated with NADP] results in increased oxidation of ellipticine] which results in increased chemical synthesis of 12-hydroxyellipticine] (PMID 30914192)
- Protons inhibits the reaction [[[CYP3A4 protein co-treated with NADP] results in increased oxidation of ellipticine] which results in increased chemical synthesis of 13-hydroxyellipticine] (PMID 30914192)
- Protons inhibits the reaction [[[CYP3A4 protein co-treated with NADP] results in increased oxidation of ellipticine] which results in increased chemical synthesis of 9-hydroxyellipticine] (PMID 30914192)
- [retrorsine co-treated with NADP] results in decreased activity of CYP3A4 protein (PMID 19818743)
- [2,6-dimethyl-1,4-benzoquinone co-treated with NADP] binds to DCXR protein (PMID 25526675)
- Butyric Acid inhibits the reaction [[DCXR protein co-treated with NADP] results in increased reduction of Diacetyl] (PMID 28595002)
- [DCXR protein co-treated with NADP] results in increased reduction of Diacetyl (PMID 28595002)
- [DCXR protein co-treated with NADP] results in increased reduction of Xylulose (PMID 28595002)
- [Disulfiram co-treated with NADP] binds to DCXR protein (PMID 25526675)
- Heptanoic Acids inhibits the reaction [[DCXR protein co-treated with NADP] results in increased reduction of Diacetyl] (PMID 28595002)
- hexanoic acid inhibits the reaction [[DCXR protein co-treated with NADP] results in increased reduction of Diacetyl] (PMID 28595002)
- NADP binds to and results in increased activity of DCXR protein (PMID 25526675)
- Pentanoic Acids inhibits the reaction [[DCXR protein co-treated with NADP] results in increased reduction of Diacetyl] (PMID 28595002)
- [Vitamin K 3 co-treated with NADP] binds to DCXR protein (PMID 25526675)
- NADP binds to and results in increased activity of DECR1 protein (PMID 25526675)
- NADP binds to and results in increased activity of DECR2 protein (PMID 25526675)
- NADP binds to and results in increased activity of DHRS1 protein (PMID 25526675)
- NADP binds to and results in increased activity of DHRS11 protein (PMID 25526675)
